One subsystem of OptFlux repository model Nmb_iTM560, a genome-scale metabolic model of an organism that the file does not name: 6 reactions and 11 genes.
The model file names no subsystems; reactions are grouped by the subsystem or pathway that their identifiers have in BiGG, VMH, KEGG or MetaCyc, so a group may be only a fragment of its pathway.

1. Acetyl-CoA carboxylase, EC 6.4.1.2
   Acetyl-CoA + ATP C10H12N5O13P3 + Bicarbonate + 1e-06 Biotin → ADP C10H12N5O10P2 + H+ + Malonyl CoA C24H33N7O19P3S + Phosphate  (cytosol)
   Genes: (NMB1177 or NMB1139) and NMB1861 and NMB0679 and NMB1860 and NMB2075

2. Malonyl-CoA-ACP transacylase, EC 2.3.1.-, 2.3.1.0, 2.3.1.39
   ACP + Malonyl CoA C24H33N7O19P3S ⇌ CoA + Malonyl-[acyl-carrier protein]  (cytosol)
   Genes: NMB1918 and NMB0220

3. Beta-ketoacyl-ACP synthase, EC 2.3.1.-, 2.3.1.179, 2.3.1.180
   Acetyl-ACP + H+ + Malonyl-[acyl-carrier protein] → ACP + Acetoacetyl-ACP + CO2  (cytosol)
   Genes: NMB1703 or NMB0219

4. Acetyl-CoA ACP transacylase, EC 2.3.1.-, 2.3.1.179, 2.3.1.180
   ACP + Acetyl-CoA ⇌ Acetyl-ACP + CoA  (cytosol)
   Genes: NMB1916 and NMB0220

5. Beta-ketoacyl-ACP synthase (2), EC 2.3.1.180
   Acetyl-CoA + H+ + Malonyl-[acyl-carrier protein] → Acetoacetyl-ACP + CO2 + CoA  (cytosol)
   Genes: NMB1916

6. Malonyl-ACP decarboxylase, EC 2.3.1, 4.1.1.87
   H+ + Malonyl-[acyl-carrier protein] → Acetyl-ACP + CO2  (cytosol)
   Genes: NMB0219

Subsystem: Membrane Lipid Metabolism